Reaction: phosphate (MNXM9) = H2O (WATER)
Not balanced or not checked.
Compounds:
- phosphate (MNXM9; chebi:43474), HO4P, charge -2, SMILES [H]OP(=O)([O-])[O-]
- H2O (WATER; mnx:WATER), H2O, charge 0, SMILES [H]O[H]

The same reaction in each source database:
- ModelSEED: H2O = Phosphate
- ModelSEED: 2 H2O = 2 Phosphate

Names: RXN-12217.c; Polyphosphate phosphohydrolase; RXN-12218.c; trehalose-phosphatase; sucrose-phosphate phosphatase; beta-galactosidase; exopolyphosphatase
EC numbers: 3.1.3.-; 3.1.3.12 (trehalose-phosphatase); 3.1.3.24 (sucrose-phosphate phosphatase); 3.2.1.23 (beta-galactosidase); 3.6.1.11 (exopolyphosphatase)
Source identifiers: ModelSEED rxn06303, ModelSEED rxn22536
MetaNetX MNXR135207
